3-dehydro-6-hydroxyteasterone (cpd33301) in ModelSEED biochemistry

formula C28H48O4, charge 0, mass 448.685; SMILES CC(C)[C@H](C)[C@@H](O)[C@H](O)[C@@H](C)[C@H]1CC[C@H]2[C@@H]3C[C@H](O)[C@H]4CC(=O)CC[C@]4(C)[C@H]3CC[C@]12C; InChIKey VIPVRXUSPSUXNI-XDMMOTQBSA-N

Synonyms: 3-dehydro-6alpha-hydroxyteasterone

MetaCyc CPD-17422; ChEBI 188496

Formed in:
- O2 + 3-Dehydro-6-deoxoteasterone + Reduced flavin <=> H2O + H+ + Flavin + 3-dehydro-6-hydroxyteasterone (rxn45961)
- O2 + 3-Dehydro-6-deoxoteasterone + reduced [NADPH--hemoprotein reductase] <=> H2O + H+ + 3-dehydro-6-hydroxyteasterone + oxidized [NADPH--hemoprotein reductase] (rxn56820)
Consumed in:
- O2 + Reduced flavin + 3-dehydro-6-hydroxyteasterone <=> 2 H2O + H+ + Flavin + 3-Dehydroteasterone (rxn40551)
- O2 + 3-dehydro-6-hydroxyteasterone + reduced [NADPH--hemoprotein reductase] <=> 2 H2O + H+ + 3-Dehydroteasterone + oxidized [NADPH--hemoprotein reductase] (rxn56821)